25-hydroxyvitamin D
Mus musculus, Comparative Toxicogenomics Database, MeSH C104450

25-hydroxyvitamin D deficiency results in decreased expression of mRNA:
- Cyp11a1, Hsd3b1, Star (PMID 28655646)

25-hydroxyvitamin D deficiency results in decreased expression of protein:
- Cyp11a1, Cyp17a1, Star (PMID 28655646)

Effects on cell and tissue processes:
- 25-hydroxyvitamin D deficiency results in decreased positive regulation of male germ cell proliferation, in Testis (PMID 28655646)
- 25-hydroxyvitamin D deficiency results in decreased positive regulation of organ growth, in Kidney (PMID 28655646)
- 25-hydroxyvitamin D deficiency results in decreased positive regulation of testosterone secretion, in Serum (PMID 28655646)
- 25-hydroxyvitamin D deficiency results in decreased seminiferous tubule development, in Seminiferous Tubules (PMID 28655646)
- 25-hydroxyvitamin D deficiency results in decreased spermatogenesis, in Testis (PMID 28655646)
- 25-hydroxyvitamin D deficiency results in decreased testosterone biosynthetic process, in Testis (PMID 28655646)
